Proposed plant phenylalanine biosynthetic pathways
Completion of the cytosolic post-chorismate phenylalanine biosynthetic pathway in plants. Yichun Qian, et al. Nat Commun. 2019;10:15. PMC6318282, F1

Proposed plant phenylalanine biosynthetic pathways. Characterized enzymes and transporters are shown in solid colors. Uncharacterized enzymes and transporters (boxes) are shown in gray or with question marks. ADH arogenate dehydrogenase, ADT arogenate dehydratase, AS anthranilate synthase, pCAT plastidial cationic amino acid transporter, CM chorismate mutase, PDT prephenate dehydratase, PPA-AT prephenate aminotransferase, PPY-AT phenylpyruvate aminotransferase, TAT tyrosine aminotransferase

Automatic matches of the figure's words to Homo sapiens gene names (unchecked): PPY
